Organism: Mus musculus
Source: CORUM 5.0

Subunits:
- Kif5a
- Klc1
- Klc2

Complex: nKHC-KLC1-KLC2 kinesin complex